Neuron-derived FGF10 ameliorates cerebral ischemia injury via inhibiting NFKB-dependent neuroinflammation and activating PI3K/Akt survival signaling pathway in mice
Neuron-derived FGF10 ameliorates cerebral ischemia injury via inhibiting NF-κB-dependent neuroinflammation and activating PI3K/Akt survival signaling pathway in mice. Yong-Hua Li, et al. Sci Rep. 2016;6:19869. PMC4728497, F8

. A proposed framework for the neuroprotection of neuron-derived FGF10 against cerebral ischemic injury by inhibiting NF-κB-dependent neuroinflammation and activating PI3K/Akt survival signaling pathway.

Possible Homo sapiens genes, matched automatically to the figure's text: IL6, PIK3CG, PIK3CD, FGF10, AKT2, PIK3R4, PIK3R3, PIK3CA, PIK3CB, NFKB1, PIK3R6, AKT3, AKT1, PIK3R5, TNF
